A mathematical model


Rules and equations
- d(C0)/dt = beta * C1 + cf * C0I - (cn + 4 * alpha) * C0
- d(C1)/dt = 2 * beta * C2 + 4 * alpha * C0 + cf / a * C1I - (beta + 3 * alpha + cn * a) * C1
- d(C2)/dt = 3 * beta * C3 + 3 * alpha * C1 + cf / a^2 * C2I - (2 * beta + 2 * alpha + cn * a^2) * C2
- d(C3)/dt = 4 * beta * C4 + 2 * alpha * C2 + cf / a^3 * C3I - (3 * beta + alpha + cn * a^3) * C3
- d(C4)/dt = delta * O1 + v * O2 + alpha * C3 + cf / a^4 * C4I - (4 * beta + gamma + eta + cn * a^4) * C4
- d(O1)/dt = gamma * C4 + omega * O2 + of * I - (delta + epsilon + on) * O1
- d(O2)/dt = epsilon * O1 + eta * C4 - (v + omega) * O2
- d(C0I)/dt = beta / a * C1I + cn * C0 - (cf + 4 * alpha * a) * C0I
- d(C1I)/dt = 2 * beta / a * C2I + 4 * alpha * a * C0I + cn * a * C1 - (beta / a + 3 * alpha * a + cf / a) * C1I
- d(C2I)/dt = 3 * beta / a * C3I + 3 * alpha * a * C1I + cn * a^2 * C2 - (2 * beta / a + 2 * alpha * a + cf / a^2) * C2I
- d(C3I)/dt = 4 * beta / a * C4I + 2 * alpha * a * C2I + cn * a^3 * C3 - (3 * beta / a + alpha * a + cf / a^3) * C3I
- d(C4I)/dt = delta_delta * I + alpha * a * C3I + cn * a^4 * C4 - (4 * beta / a + gamma_gamma + cf / a^4) * C4I
- d(I)/dt = gamma_gamma * C4I + on * O1 - (delta_delta + of) * I
- i_Na = g_Na * P_open * (V - E_Na)
- P_open = O1 + O2
- alpha = k * T / h * exp((-delta_H_alpha) / (R * T) + delta_S_alpha / R + z_alpha * F * V / (R * T))
- beta = k * T / h * exp((-delta_H_beta) / (R * T) + delta_S_beta / R + z_beta * F * V / (R * T))
- gamma = k * T / h * exp((-delta_H_gamma) / (R * T) + delta_S_gamma / R + z_gamma * F * V / (R * T))
- delta = k * T / h * exp((-delta_H_delta) / (R * T) + delta_S_delta / R + z_delta * F * V / (R * T))
- on = k * T / h * exp((-delta_H_on) / (R * T) + delta_S_on / R + z_on * F * V / (R * T))
- of = k * T / h * exp((-delta_H_of) / (R * T) + delta_S_of / R + z_of * F * V / (R * T))
- gamma_gamma = k * T / h * exp((-delta_H_gamma_gamma) / (R * T) + delta_S_gamma_gamma / R + z_gamma_gamma * F * V / (R * T))
- delta_delta = k * T / h * exp((-delta_H_delta_delta) / (R * T) + delta_S_delta_delta / R + z_delta_delta * F * V / (R * T))
- epsilon = k * T / h * exp((-delta_H_epsilon) / (R * T) + delta_S_epsilon / R + z_epsilon * F * V / (R * T))
- omega = k * T / h * exp((-delta_H_omega) / (R * T) + delta_S_omega / R + z_omega * F * V / (R * T))
- eta = k * T / h * exp((-delta_H_eta) / (R * T) + delta_S_eta / R + z_eta * F * V / (R * T))
- v = k * T / h * exp((-delta_H_v) / (R * T) + delta_S_v / R + z_v * F * V / (R * T))
- cn = k * T / h * exp((-delta_H_cn) / (R * T) + delta_S_cn / R + z_cn * F * V / (R * T))
- cf = k * T / h * exp((-delta_H_cf) / (R * T) + delta_S_cf / R + z_cf * F * V / (R * T))

Parameters
V = -0.12 V; E_Na = 0.044675 V; g_Na = 0.0131 per V; O1 = 0; O2 = 0; C0 = 1; C1 = 0; C2 = 0; C3 = 0; C4 = 0; C0I = 0; C1I = 0
C2I = 0; C3I = 0; C4I = 0; I = 0; a = 2.5218; R = 8.31447 J mol K; T = 286 K; F = 96500 C mol; k = 1.38065e-23 J K; h = 6.62607e-31 J ms; z_alpha = 0; z_beta = -0.9701
z_gamma = 1.5703; z_delta = -1.3266; z_on = 0.6625; z_of = 0; z_gamma_gamma = 0; z_delta_delta = -3.5596; z_epsilon = 0; z_omega = 0; z_eta = 1.5717; z_v = -1.3281; z_cn = 0; z_cf = 0
delta_H_alpha = 116900 J mol; delta_H_beta = 263870 J mol; delta_H_cf = 57533 J mol; delta_H_cn = 293270 J mol; delta_H_of = 79035 J mol; delta_H_on = 62385 J mol; delta_H_eta = 150333 J mol; delta_H_gamma = 200240 J mol; delta_H_delta = 127970 J mol; delta_H_epsilon = 79183 J mol; delta_H_omega = 123020 J mol; delta_H_v = 121900 J mol
delta_H_gamma_gamma = -99967 J mol; delta_H_delta_delta = 62555 J mol; delta_S_alpha = 224.114 J mol K; delta_S_beta = 708.146 J mol K; delta_S_cf = 0.00711 J mol K; delta_S_cn = 786.217 J mol K; delta_S_of = 1.51 J mol K; delta_S_on = 39.295 J mol K; delta_S_eta = 338.915 J mol K; delta_S_gamma = 529.952 J mol K; delta_S_delta = 229.205 J mol K; delta_S_epsilon = 70.078 J mol K
delta_S_omega = 225.175 J mol K; delta_S_v = 193.265 J mol K; delta_S_gamma_gamma = -578.317 J mol K; delta_S_delta_delta = -130.639 J mol K

This is Irvine1999_CardiacSodiumChannel (BioModels MODEL0848062679).

Publication: PMID 10096885

This a model from the article:
Cardiac sodium channel Markov model with temperature dependence and recovery from inactivation.
Irvine LA, Jafri MS, Winslow RL. Biophys J 1999 Apr;76(4):1868-85 10096885 ,
Abstract:
A Markov model of the cardiac sodium channel is presented. The model is similar to the CA1 hippocampal neuron sodium channel model developed by Kuo and Bean (1994. Neuron. 12:819-829) with the following modifications: 1) an additional open state is added; 2) open-inactivated transitions are made voltage-dependent; and 3) channel rate constants are exponential functions of enthalpy, entropy, and voltage and have explicit temperature dependence. Model parameters are determined using a simulated annealing algorithm to minimize the error between model responses and various experimental data sets. The model reproduces a wide range of experimental data including ionic currents, gating currents, tail currents, steady-state inactivation, recovery from inactivation, and open time distributions over a temperature range of 10 degrees C to 25 degrees C. The model also predicts measures of single channel activity such as first latency, probability of a null sweep, and probability of reopening.
This model was taken from the CellML repository and automatically converted to SBML.
The original model was: Irvine LA, Jafri MS, Winslow RL. (1999) - version02
The original CellML model was created by:
Lloyd, Catherine, May
The University of Auckland
The Bioengineering Institute